superpathway of citrulline metabolism

Organism: Mus musculus
Source: MouseCyc (gene list; steps from MetaCyc)

Identifier: PWY-5004
Pathway class: L-citrulline Biosynthesis
Sub-pathways: L-citrulline biosynthesis; urea cycle; nitric oxide biosynthesis II (mammals)
Expected taxonomic range: Viridiplantae; Metazoa
Key reactions: nitric-oxide synthase; arginosuccinate synthetase; ornithine carbamoyltransferase, catabolic; arginase; ammonia-dependent carbamoyl-phosphate synthase
References: PMID 11728468, 12102508

Summary (from the reference record of this pathway):
General Background

L-citrulline is a non-standard amino acid that is not normally incorporated into proteins during protein synthesis. The name citrulline was coined in 1930 from Citrullus, the Latin name of the watermelon, from which it was first isolated. Free citrulline is formed mainly by catabolism of amino acids in the small intestine (see L-citrulline biosynthesis), as an intermediate in the conversion of ammonia to urea in the urea cycle, and as a by-product during the production of nitric oxide (see L-citrulline-nitric oxide cycle). In addition, citrulline is also formed by modification of arginine residues in proteins (see protein citrullination).

About This Pathway

Free citrulline metabolism involves three key enzymes: nitric oxide synthase (NOS, EC 1.14.13.39), which catalyzes the production of nitric oxide from arginine, generating citrulline as a by-product, ornithine carbamoyltransferase (OCT, EC 2.1.3.3), which produces citrulline by condensing carbamoyl phosphate and L-ornithine, and argininosuccinate synthase (ASS, EC 6.3.4.5), which converts citrulline into argininosuccinate.

The tissue distribution of these enzymes results in three orthogonal metabolic routes for citrulline in mammals, all of which are depicted in this pathway:

1. In the liver, citrulline is locally synthesized by the combined action of arginase 1, ammonia-dependent carbamoyl-phosphate synthase and ornithine carbamoyltransferase, and metabolized by argininosuccinate synthase and argininosuccinate lyase back to arginine. The main purpose of this cycle is the production of urea, and it is described in greater detail in the pathway urea cycle.

2. In most of the tissues producing NO, citrulline is generated from arginine in a single step by NOS, and then recycled back into arginine via argininosuccinate synthase and argininosuccinate lyase. The main purpose of this cycle is the production of NO, and it is described in greater detail in the pathway L-citrulline-nitric oxide cycle.

3. In the gut citrulline is synthesized from glutamine and other amino acids (such as proline) by the combined action of many enzymes, including glutaminase, kidney isoform, δ-1-pyrroline-5-carboxylate synthase, mitochondrial proline dehydrogenase 1, ornithine aminotransferase and ornithine carbamoyltransferase. Citrulline is then released into the blood, and converted back into arginine in the kidneys by argininosuccinate synthase and argininosuccinate lyase. The main purpose of this pathway is the transport of arginine in the blood, avoiding captation by the liver, and it is described in the pathway L-citrulline biosynthesis.

Citrulline has long been administered in the treatment of inherited urea cycle disorders, and recent studies suggest that it may be used to control the production of NO.

In plants, citrulline has additional roles. It has been shown that in drought-tolerant wild watermelon leaves citrulline functions both as a compatible solute and ahydroxyl radical scavenger [PMID 11728468, 12102508].

Reactions in order:
[nitric oxide biosynthesis II (mammals)]
1. 2 L-arginine + 3 NADPH + H+ + 4 dioxygen => 2 L-citrulline + 2 nitric oxide + 3 NADP+ + 4 H2O (EC 1.14.13.39; NITRIC-OXIDE-SYNTHASE-RXN)
   follows step 3
2. L-aspartate + L-citrulline + ATP => H+ + L-arginino-succinate + diphosphate + AMP (EC 6.3.4.5; ARGSUCCINSYN-RXN)
3. L-arginino-succinate => L-arginine + fumarate (EC 4.3.2.1; ARGSUCCINLYA-RXN)
[urea cycle]
4. 2 ATP + hydrogen carbonate + ammonium => 2 ADP + phosphate + carbamoyl phosphate + 2 H+ (EC 6.3.4.16; RXN-13202)
5. L-ornithine + carbamoyl phosphate <=> H+ + L-citrulline + phosphate (EC 2.1.3.3; ORNCARBAMTRANSFER-RXN)
   follows step 6
6. H2O + L-arginine => urea + L-ornithine (EC 3.5.3.1; ARGINASE-RXN)
   follows step 3
[L-citrulline biosynthesis]
7. L-glutamine + H2O => L-glutamate + ammonia + H+ (EC 3.5.1.38, 3.5.1.2; GLUTAMIN-RXN)
8. L-glutamate + ATP => γ-L-glutamyl 5-phosphate + ADP (EC 2.7.2.11; GLUTKIN-RXN)
9. γ-L-glutamyl 5-phosphate + NADPH + H+ => L-glutamate 5-semialdehyde + phosphate + NADP+ (EC 1.2.1.41; GLUTSEMIALDEHYDROG-RXN)
10. an electron-transfer quinone + L-proline [in] => an electron-transfer quinol + H+ [in] + (S)-1-pyrroline-5-carboxylate [in] (EC 1.5.5.2; RXN-14903; location: inner membrane (sensu Gram-negative Bacteria))
11. H+ + H2O + (S)-1-pyrroline-5-carboxylate <=> L-glutamate 5-semialdehyde (SPONTPRO-RXN; spontaneous)
12. L-glutamate + L-glutamate 5-semialdehyde => L-ornithine + 2-oxoglutarate (EC 2.6.1.13; ORNITHINE-GLU-AMINOTRANSFERASE-RXN)
   follows step 9

Genes (17): Prodh, Prodh2, Aldh18a1, Oat, Gls, Gls2, Cps1, Arg2, Arg1, Otc, Asl, Ass1, Nosip, Nos1ap, Nos2, Nos1, Nos3
